two-component system, NarL family, captular synthesis response regulator RcsB
KEGG ortholog K07687
Symbol: rcsB

Pathways
Two-component system (map02020)
Biofilm formation - Escherichia coli (map02026)

Functional classification
KEGG Orthology (KO) > Brite Hierarchies > Protein families: signaling and cellular processes > Two-component system
Two-component system > NarL family > RcsC-RcsD-RcsB (capsule synthesis)

Genes in model organisms
Escherichia coli K-12 MG1655: rcsB
Pseudomonas aeruginosa PAO1: PA2899, PA3714, PA4080

Cross-references
COG: COG2197
GO: 0000156

References
Takeda S et al. A novel feature of the multistep phosphorelay in Escherichia coli: a revised model of the RcsC --> YojN --> RcsB signalling pathway implicated in capsular synthesis and swarming behaviour. Mol Microbiol 40:440-50 (2001) doi:10.1046/j.1365-2958.2001.02393.x
